Pathway: UMP biosynthesis via de novo pathway
Organism: Methanoculleus marisnigri (strain ATCC 35101 / DSM 1498 / JR1)

Class: Pyrimidine metabolism

Sub-pathway: (S)-dihydroorotate from bicarbonate
Step 1 of 3: Carbamoyl phosphate synthase large chain, gene carB (Memar_0990), UniProt A3CU73, EC 6.3.4.16, 6.3.5.5
  hydrogencarbonate + L-glutamine + 2 ATP + H2O = carbamoyl phosphate + L-glutamate + 2 ADP + phosphate + 2 H(+) [RHEA:18633]
  hydrogencarbonate + NH4(+) + 2 ATP = carbamoyl phosphate + 2 ADP + phosphate + 2 H(+) [RHEA:18029]
  Cofactors: Mg(2+), Mn(2+)
  Evidence for the pathway: by sequence model
Step 2 of 3: Aspartate carbamoyltransferase catalytic subunit, gene pyrB (Memar_1689), UniProt A3CW66, EC 2.1.3.2
  carbamoyl phosphate + L-aspartate = N-carbamoyl-L-aspartate + phosphate + H(+) [RHEA:20013]
  Function: Catalyzes the condensation of carbamoyl phosphate and aspartate to form carbamoyl aspartate and inorganic phosphate, the committed step in the de novo pyrimidine nucleotide biosynthesis pathway.
  Evidence for the pathway: by sequence model

Sub-pathway: UMP from orotate
Step 1 of 2: Orotate phosphoribosyltransferase, gene pyrE (Memar_1001), UniProt A3CU84, EC 2.4.2.10
  orotidine 5'-phosphate + diphosphate = orotate + 5-phospho-alpha-D-ribose 1-diphosphate [RHEA:10380]
  Cofactors: Mg(2+)
  Function: Catalyzes the transfer of a ribosyl phosphate group from 5-phosphoribose 1-diphosphate to orotate, leading to the formation of orotidine monophosphate (OMP).
  Evidence for the pathway: by sequence model
